Pathway figure: Glutathione depletion regulates both extrinsic and intrinsic apoptotic signaling cascades independent from multidrug resistance protein 1
Paper: Glutathione depletion regulates both extrinsic and intrinsic apoptotic signaling cascades independent from multidrug resistance protein 1. Rodrigo Franco, et al. Apoptosis. ;19(1):117-134. PMC3966077, F9

Caption: We previously demonstrated that GSH depletion is required for the execution phase of apoptosis (1) []. In this work we report that GSH depletion depends on the activity of initiator caspases 8 and 9 (2). Interestingly, GSH depletion and its stimulation enhance initiator caspase cleavage (broken lines) during apoptosis induced by both extrinsic and intrinsic pathways. This is explained by the fact that caspase activation is not a unidirectional event and that in type II cells (Jurkat), death-receptor pathway relies on the amplification of the signaling cascades by BID activation and translocation to the mitochondria (3). Finally we present compelling evidence that MRP1 transporterd are not involved in GSH depletion and apoptosis induced by both extrinsic and intrinsic pathways as MRP1 inhibitors and other structurally unrelated OA− stimulate GSH loss (4) []. GSH-T (putative GSH transporter), OA− (organic anions such as MK571), Cyt C (cytochrome C), FADD (Fas-Associated protein with Death Domain), BID (Bcl-2 Interacting Domain), BH3 (BH3 only proteins such as BID and BIM which induce oligomerizarion of Bax or Bak and release of Cyt c)
